ulk2 (ZFIN:ZDB-GENE-090218-30)
GO-CAM causal activity model. Organism: Danio rerio.

Annotated activities:
- ulk2 acts causally upstream of or within habenula development [PMID 21734278]
- ulk2 acts causally upstream of or within regulation of dendrite morphogenesis [PMID 21734278]
- ulk2 acts causally upstream of or within dendrite arborization [PMID 25329151]
- ulk2 acts causally upstream of or within dendrite development [PMID 25329151]
- ulk2 has protein binding; input kctd12.1 [PMID 25329151]